Transcription factor: ZNF513 (zinc finger protein 513)
Species: Homo sapiens
Database: CollecTRI
Content: signed transcription factor to target gene interactions collected from curated and text-mined resources

Targets with no sign in the literature, counted as activated by default (1):
- ARR3 (arrestin 3): ExTRI; PMID 20797688
